A compound

Properties
  Formula: C15H11O4
  Exact mass: 255.0657
  Mol weight: 255.24

Classification
  Lipids > PK  Polyketides > PK12 Flavonoids > PK1201 Anthocyanidins
  Phytochemical compounds > Flavonoids > Flavonoids > Anthocyanidins and anthocyanins

This compound is Apigeninidin.
KEGG compound C08574

Cross-references
  CAS: 1151-98-0
  PubChem: 10767
  KNApSAcK: C00006610
  NIKKAJI: J244.825D
